Pathway figure: SUMOylation Targets Associated With Wnt/Beta-Catenin Pathway
Paper: Regulation of SUMOylation Targets Associated With Wnt/β-Catenin Pathway. Linlin Fan, et al. Front Oncol. 2022;12:943683. PMC9280480, F2
Text mining of the figure suggests these Homo sapiens genes: DAXX, SMAD4, SMAD3, LRP6, LRP5, TCF4, RANBP2, CD44, APC
Text mining of the figure suggests these Mus musculus genes: Daxx, Smad4, Smad3, Lrp6, Lrp5, Tcf4, Ranbp2, Cd44, Myc, Apc

Caption: Schematic representation of the SUMOylation on the components of Wnt/β-catenin pathways. Nuclear translocation of β-catenin is regulated by SUMO. The SUMOylation of TCF-4 increases the activity of TCF-4. SUMOylated TCF promotes the binding of β-catenin to RanBP2 of the nuclear pore complex into the nucleus. SUMOylation of GSK-3β improves kinase activity and protein stability. The SUMOylation of LEF1 and its co-expression with PIASy resulted in effective inhibition of LEF1 activity. The SUMOylation of Axin had no effect on Wnt signaling. Axam acts as deSUMOylated enzyme to downregulate β-catenin and implicates the negative regulation of Wnt signaling pathway. SUMO modification negatively regulates CBP transcriptional activity by recruiting Daxx. The CBP may act as the SUMO E3 ligase enzyme, which promotes intramolecular SUMOylation of adjacent CRD1 domains. Binding of CtBP1 to SUMO increases nuclear accumulation. Smad3 SUMOylation is enhanced in the presence of PIASy, resulting in translocation to the cytoplasm. Under the influence of PIASy, PIAS1, PIASxα, and PIASxβ, SUMOylation reduces the stability and transcriptional activity of Smad4, but the effect on Wnt/β-catenin is not clear.
